MNXR161216: Phospholipid: diacylglycerol acyltransferase (16:1(9Z)/20:4(5Z,8Z,11Z,14Z)/16:0)

Reaction: 1,2-Diacyl-sn-glycerol(16:1(9Z)/20:4(5Z,8Z,11Z,14Z)) + Phosphatidylcholine(18:1(9Z)/16:0) = 1-18:1(9Z)-2-lysophosphatidylcholine + Triacylglycerol (16:1(9Z)/20:4(5Z,8Z,11Z,14Z)/16:0)
Not balanced or not checked.

The same reaction in each source database:
- BiGG PLDAGAT_HDE_ARA_PALM_PC_5_c (Phospholipid: diacylglycerol acyltransferase (16:1(9Z)/20:4(5Z,8Z,11Z,14Z)/16:0)): 1-18:1(9Z)-2-lysophosphatidylcholine + Triacylglycerol (16:1(9Z)/20:4(5Z,8Z,11Z,14Z)/16:0) = Phosphatidylcholine(18:1(9Z)/16:0) + 1,2-Diacyl-sn-glycerol(16:1(9Z)/20:4(5Z,8Z,11Z,14Z))
